desferrioxamine E biosynthesis in Streptomyces coelicolor A3(2)
Subsystem of Sco-GEM, a genome-scale metabolic model of Streptomyces coelicolor A3(2). It holds 4 reactions and 4 genes.
The model file names no subsystems; reactions are grouped by the subsystem or pathway that their identifiers have in BiGG, VMH, KEGG or MetaCyc, so a group may be only a fragment of its pathway.

1. cadaverine hydroxylase (CADHX)
   1,5-Diaminopentane + Hydrogen-donor + O2 -> Hydrogen-acceptor + H2O + H+ + N-hydroxycadaverine  (cytoplasm)
   Genes: G_SCO2016 [SCO2016] or G_SCO2783 [SCO2783]
   MetaNetX MNXR116634

2. hydroxycadaverine acyl transferase;hydroxycadaverine succinyl-transferase (HCSUCT)
   N-hydroxycadaverine + Succinyl-CoA -> CoA + N-hydroxy-N-succinylcadaverine  (cytoplasm)
   Genes: G_SCO2784 [SCO2784]
   MetaNetX MNXR116635

3. desferrioxamine G1 synthetase (FEROXG1S)
   ATP + 3 N-hydroxy-N-succinylcadaverine -> AMP + desferrioxamineG1 + H2O + H+ + Diphosphate  (cytoplasm)
   Genes: G_SCO2785 [SCO2785]
   MetaNetX MNXR116636

4. desferrioxamine cyclase (FEROXCYC)
   ATP + desferrioxamineG1 -> AMP + Ferrioxamine E (unloaded) + H+ + Diphosphate  (cytoplasm)
   Genes: G_SCO2785 [SCO2785]
   MetaNetX MNXR116637